Sema6b
Organism: Mus musculus
Protein name: Semaphorin-6B

Receptors in cell-cell communication lists:
Plxna4 (Plexin-A4): listed by CellChatDB v2, CellTalkDB, ConnectomeDB2025, LIANA mouse consensus; SEMA6 signalling; cell-cell contact; PMID 27533782, 15814794, 26633812
Plxna2 (Plexin-A2): listed by CellChatDB v2, ConnectomeDB2025, LIANA mouse consensus; SEMA6 signalling; cell-cell contact; inferred from the human pair; PMID 27533782, 25209245